Organism: Proteus mirabilis (strain HI4320)

Regulator: Arginine repressor, gene argR (PMI3399), UniProt B4F2A0
  Location: Cytoplasm
  Function: Regulates arginine biosynthesis genes.

Sub-pathway: L-ornithine from N(2)-acetyl-L-ornithine (linear)
Step 1 of 1: Acetylornithine deacetylase, gene argE (PMI3236), UniProt B4F192, EC 3.5.1.16
  N(2)-acetyl-L-ornithine + H2O = L-ornithine + acetate [RHEA:15941]
  Cofactors: Zn(2+), Co(2+), glutathione
  Location: Cytoplasm
  Evidence for the pathway: by sequence model

Sub-pathway: L-arginine from L-ornithine and carbamoyl phosphate
Step 3 of 3: Argininosuccinate lyase, gene argH (PMI3240), UniProt B4F1G9, EC 4.3.2.1
  2-(N(omega)-L-arginino)succinate = fumarate + L-arginine [RHEA:24020]
  Location: Cytoplasm
  Evidence for the pathway: by sequence model

Sub-pathway: N(2)-acetyl-L-ornithine from L-glutamate
Step 1 of 4: Amino-acid acetyltransferase, gene argA (PMI2307), UniProt B4F2F5, EC 2.3.1.1
  L-glutamate + acetyl-CoA = N-acetyl-L-glutamate + CoA + H(+) [RHEA:24292]
  Location: Cytoplasm
  Evidence for the pathway: by sequence model
Step 2 of 4: Acetylglutamate kinase, gene argB (PMI3238), UniProt B4F1G7, EC 2.7.2.8
  N-acetyl-L-glutamate + ATP = N-acetyl-L-glutamyl 5-phosphate + ADP [RHEA:14629]
  Location: Cytoplasm
  Evidence for the pathway: by sequence model

Pathway: L-arginine biosynthesis (amino-acid biosynthesis) in Proteus mirabilis (strain HI4320).
